Reaction: 2 Reduced glutathione + 2,3,6-Trichlorohydroquinone <-> Oxidized glutathione + HCl + 2,6-Dichlorohydroquinone (SABIO-RK)